Sorbic Acid
Mus musculus, Comparative Toxicogenomics Database, MeSH D013011

Sorbic Acid results in increased expression of protein:
- Fosl1, Orm1, Phex, Rad51ap1, Vegfa (PMID 20025956)

Sorbic Acid results in increased expression of mRNA:
- Gadd45a (PMID 28229641)

Interactions in context:
- Sorbic Acid affects the reaction [Fructose affects the expression of A1BG mRNA] (PMID 39519554)
- Sorbic Acid affects the reaction [Fructose affects the expression of ABCB1A mRNA] (PMID 39519554)
- Sorbic Acid affects the reaction [Fructose affects the expression of CYP17A1 mRNA] (PMID 39519554)
- Sorbic Acid affects the reaction [Fructose affects the expression of CYP2A4 mRNA] (PMID 39519554)
- Sorbic Acid affects the reaction [Fructose affects the expression of CYP2A5 mRNA] (PMID 39519554)
- Sorbic Acid affects the reaction [Fructose affects the expression of CYP2B10 mRNA] (PMID 39519554)
- Sorbic Acid affects the reaction [Fructose affects the expression of CYP2B9 mRNA] (PMID 39519554)
- Sorbic Acid affects the reaction [Fructose affects the expression of CYP2D9 mRNA] (PMID 39519554)
- Sorbic Acid affects the reaction [Fructose affects the expression of CYP4A12B mRNA] (PMID 39519554)
- Sorbic Acid affects the reaction [Fructose affects the expression of ELOVL3 mRNA] (PMID 39519554)
- Sorbic Acid affects the reaction [Fructose affects the expression of FMO3 mRNA] (PMID 39519554)
- [Sodium Benzoate co-treated with Sorbic Acid] affects the expression of GADD45A mRNA (PMID 28229641)
- Sorbic Acid affects the reaction [Fructose affects the expression of GAS6 mRNA] (PMID 39519554)
- Sorbic Acid affects the reaction [Fructose affects the expression of GBP3 mRNA] (PMID 39519554)
- Sorbic Acid affects the reaction [Fructose affects the expression of HSD17B6 mRNA] (PMID 39519554)
- [Fructose co-treated with Sorbic Acid] results in increased expression of IFNG protein (PMID 39519554)
- [Fructose co-treated with Sorbic Acid] results in increased expression of IL10 protein (PMID 39519554)
- [Fructose co-treated with Sorbic Acid] results in increased expression of IL17A protein (PMID 39519554)
- [Fructose co-treated with Sorbic Acid] results in increased expression of IL6 protein (PMID 39519554)
- Sorbic Acid affects the reaction [Fructose affects the expression of LY6E mRNA] (PMID 39519554)
- [Sodium Benzoate co-treated with Sorbic Acid] results in increased expression of MAPK8 mRNA (PMID 28229641)
- Sorbic Acid affects the reaction [Fructose affects the expression of MUP20 mRNA] (PMID 39519554)
- Sorbic Acid affects the reaction [Fructose affects the expression of MUP6 mRNA] (PMID 39519554)
- Sorbic Acid affects the reaction [Fructose affects the expression of MUP-PS19 mRNA] (PMID 39519554)
- Sorbic Acid affects the reaction [Fructose affects the expression of SCAP mRNA] (PMID 39519554)
- Sorbic Acid affects the reaction [Fructose affects the expression of SCP2 mRNA] (PMID 39519554)
- Sorbic Acid affects the reaction [Fructose affects the expression of SDS mRNA] (PMID 39519554)
- Sorbic Acid affects the reaction [Fructose affects the expression of SLC22A26 mRNA] (PMID 39519554)
- Sorbic Acid affects the reaction [Fructose affects the expression of SULT3A1 mRNA] (PMID 39519554)
- [Fructose co-treated with Sorbic Acid] results in increased expression of TNF protein (PMID 39519554)

Effects on cell and tissue processes:
- [Fructose co-treated with Sorbic Acid] affects intestinal epithelial structure maintenance, in Intestines (PMID 39519554)
